MNXR182829: TrnRxn_cpd30658

Reaction: 5-fluoroorotic acid [side 1] = 5-fluoroorotic acid [side 2]
Mass and charge balanced. Transport between compartments.

The same reaction in each source database:
- ModelSEED rxn39226 (TrnRxn_cpd30658): 5-fluoroorotic acid [inside] = 5-fluoroorotic acid [outside]
